ModelSEED biochemistry: reactions without an EC number (Primary Database) (part 14 of 108)

21104 reactions.

NAD + 5-chloro-3-methyl benzene dihydrodiol <=> NADH + H+ + 5-Chloro-3-methylcatechol
  RXN-9907.c, rxn25926; MetaCyc RXN-9907
NADPH + H+ + 2 Farnesyldiphosphate => NADP + 2 PPi + C30 botryococcene
  RXN-9911.c, rxn25931; MetaCyc RXN-9911
H2O + 2-Chloro-5-oxo-2,5-dihydrofuran-2-acetate <=> 2 H+ + Cl- + Maleylacetate
  RXN-9913.c, rxn25933; MetaCyc RXN-9913
beta-Amyrin => Avenacin A-1
  RXN-9924.c, rxn25939; MetaCyc RXN-9924; not balanced as written (MI:C:25/H:33/N:1/O:20)
H2O + 1,3,6,8-Naphthalenetetrol <=> 5 H+ + Flaviolin
  RXN-9930.c, rxn25941; MetaCyc RXN-9930; not balanced as written (CI:4)
5 CoA + CO2 + 1,3,6,8-Naphthalenetetrol => 5 Malonyl-CoA
  RXN-9931.c, rxn25942; MetaCyc RXN-9931; not balanced as written (MI:C:-4/H:3/O:-9|CI:5)
2,6-dichloroindophenol + (+)-trans-Carveol => Reduced 2,6-Dichlorophenolindophenol + (+)-(S)-Carvone
  (+)-trans-carveol dehydrogenase, rxn25946; MetaCyc RXN-9947
H2O + di-trans, poly-cis-polyprenyl diphosphate (C80) <=> PPi + di-trans, poly-cis-polyprenol (C80)
  RXN-9970.c, rxn25953; MetaCyc RXN-9970
Tyramine => Dopamine
  RXN-9978.c, rxn25956; MetaCyc RXN-9978; not balanced as written (MI:O:1)
H+ + 3-(3,4-Dihydroxyphenyl)pyruvate => CO2 + Protocatechuatealdehyde
  RXN-9979.c, rxn25957; MetaCyc RXN-9979
3 S-Adenosyl-L-methionine + (S)-Norlaudanosoline <=> 3 S-Adenosyl-homocysteine + 3 H+ + (+)-Reticuline
  RXN-9981.c, rxn25958; MetaCyc RXN-9981
Phosphoenolpyruvate + 5 H+ + D-mannose-6-phosphate => Phosphate + 2-keto-3-deoxy-D-glycero-D-galacto-nononate-9-phosphate
  RXN-9991.c, rxn25966; MetaCyc RXN-9991; not balanced as written (MI:H:-3/O:1|CI:-5)
Lipoyl-ACP + Apo-GcvH <=> ACP + PROTEIN-LIPOYLLYSINE
  RXN0-1138.c, rxn25980; MetaCyc RXN0-1138; not balanced as written (CPDFORMERROR)
H2O + Bis-4-nitrophenyl phosphate => H+ + PNP + 4-Nitrophenyl phosphate
  RXN0-1261.c, rxn25985; MetaCyc RXN0-1261
All-tRNAs <=> tRNA-Dihydrouridines
  RXN0-1281.c, rxn25986; MetaCyc RXN0-1281; not balanced as written (CPDFORMERROR)
kdo2-lipid a + Phospholipids <=> hepta-acylated KDO(2)-lipid (A) + A-GLYCEROL-ESTER
  RXN0-1842.c, rxn25992; MetaCyc RXN0-1842; not balanced as written (MI:C:-1/H:10/O:-17/P:-1/R:-2|CI:3)
L-1-PHOSPHATIDYL-GLYCEROL + Prolipoproteins <=> DL-Glyceryl 1-phosphate + Diacylglycerol-Prolipoproteins
  RXN0-20.c, rxn25995; MetaCyc RXN0-20; not balanced as written (CPDFORMERROR)
L-1-PHOSPHATIDYL-GLYCEROL + Prolipoproteins <=> DL-Glyceryl 1-phosphate + Diacylglycerol-Prolipoproteins
  RXN0-20.e, rxn25996; MetaCyc RXN0-20; not balanced as written (CPDFORMERROR); obsolete duplicate of rxn25995, rxn25997
L-1-PHOSPHATIDYL-GLYCEROL + Prolipoproteins <=> DL-Glyceryl 1-phosphate + Diacylglycerol-Prolipoproteins
  RXN0-20.p, rxn25997; MetaCyc RXN0-20; not balanced as written (CPDFORMERROR); obsolete duplicate of rxn25995, rxn25996
Pyruvate + H+ + Acetaldehyde <=> CO2 + ACTN
  RXN0-2022.c, rxn26000; MetaCyc RXN0-2022; BiGG PYRDC2; Rhea 54368, 54369, 54370, 54371; also called pyruvate decarboxylase (acetoin-forming); obsolete duplicate of rxn13394, rxn26001, rxn32854, rxn32856
Pyruvate + H+ + Acetaldehyde <=> CO2 + ACTN
  RXN0-2022.n, rxn26001; MetaCyc RXN0-2022; BiGG PYRDC2; Rhea 54368, 54369, 54370, 54371; also called pyruvate decarboxylase (acetoin-forming); obsolete duplicate of rxn13394, rxn26000, rxn32854, rxn32856
ATP + 2 H+ + TusE-S-sulfanylcysteine + tRNA-uridine34 <=> PPi + AMP + TusE-L-cysteine + tRNA-2-thiouridine34
  RXN0-2023.c, rxn26002; MetaCyc RXN0-2023; not balanced as written (CI:-2)
2 H2O + CoA + 2-[(1R,6S)-1,6-dihydroxycyclohexa-2,4-dien-1-yl]acetyl-coA => Acetyl-CoA + 3 H+ + (3S)-3-Hydroxyadipyl-CoA
  RXN0-2043.c, rxn26003; MetaCyc RXN0-2043; not balanced as written (CI:2)
H+ + Malonyl-acyl-carrierprotein- + Cis-delta-3-decenoyl-ACPs <=> CO2 + ACP + a 3-oxo-cis-delta5-dodecenoyl-[acp]
  RXN0-2141.c, rxn26005; MetaCyc RXN0-2141; not balanced as written (CI:-1)
Selenophosphate + tRNA-Containing-5MeAminoMe-2-ThioU <=> Mnm5Se2U-containing-tRNAs + UNKNOWN
  RXN0-2281.c, rxn26010; MetaCyc RXN0-2281; not balanced as written (CPDFORMERROR)
Unstable-RecA-Filament-DNA-Complex <=> Stabilized-RecA-Filament-DNA-Complex
  RXN0-2606.c, rxn26020; MetaCyc RXN0-2606; not balanced as written (CPDFORMERROR)
a mismatched DNA base pair <=> a properly matched DNA base pair
  RXN0-2625.c, rxn26024; MetaCyc RXN0-2625; not balanced as written (CPDFORMERROR)
DNA-With-G-A-Mismatch <=> DNA-With-Mismatched-Adenine
  RXN0-2661.c, rxn26025; MetaCyc RXN0-2661; not balanced as written (CPDFORMERROR)
O2 + 2,3-Dihydroxybenzoate => 2 H+ + 2-carboxymuconate
  RXN0-2943.c, rxn26033; MetaCyc RXN0-2943
O2 + 2,3-Dihydroxybenzoate => 2 H+ + 2-carboxymuconate
  RXN0-2943.p, rxn26034; MetaCyc RXN0-2943; obsolete duplicate of rxn26033
O2 + Chromium (VI) + 2 NADH-P-OR-NOP <=> H2O2 + Chromium (III) + 2 NAD-P-OR-NOP
  RXN0-3381.c, rxn26048; MetaCyc RXN0-3381; not balanced as written (CI:-1)
2 O2 + Menadiol <=> 2 H+ + 2 O2- + Menadione
  RXN0-3441.c, rxn26051; MetaCyc RXN0-3441; Rhea 35611, 35612, 35613, 35614
ATP + Supercoiled-Duplex-DNAs <=> ADP + Phosphate + Single-Stranded-DNAs
  RXN0-4261.c, rxn26076; MetaCyc RXN0-4261; not balanced as written (CPDFORMERROR)
kdo2-lipid iva + ADP-L-glycero-D-manno-heptose <=> ADP + H+ + heptosyl-Kdo2-lipid IVA
  RXN0-5057.c, rxn26092; MetaCyc RXN0-5057
kdo2-lipid iva + ADP-L-glycero-D-manno-heptose <=> ADP + H+ + heptosyl-Kdo2-lipid IVA
  RXN0-5057.p, rxn26093; MetaCyc RXN0-5057; obsolete duplicate of rxn26092
H2O + 3,4-dihydroxyphenylacetyl-CoA => CoA + H+ + Homoprotocatechuate
  RXN0-5065.c, rxn26096; dG'0 -6.9 +/- 0.4 kcal/mol (eQuilibrator); MetaCyc RXN0-5065; Rhea 70419, 70420, 70421, 70422
ATP + octanoate + Lipoyl-Protein <=> PPi + AMP + Octanoylated-domains
  RXN0-5098.c, rxn26097; MetaCyc RXN0-5098; not balanced as written (CPDFORMERROR)
CMP-KDO + Lipopolysaccharides <=> CMP + KDOIII-lipopolysaccharide
  RXN0-5128.c, rxn26119; MetaCyc RXN0-5128; not balanced as written (CPDFORMERROR)
CMP-KDO + Lipopolysaccharides <=> CMP + KDOIII-lipopolysaccharide
  RXN0-5128.p, rxn26120; MetaCyc RXN0-5128; not balanced as written (CPDFORMERROR); obsolete duplicate of rxn26119
dTDP-rhamnose + Lipopolysaccharides <=> dTDP + CPD0-944
  RXN0-5129.c, rxn26121; MetaCyc RXN0-5129; not balanced as written (MI:C:-162/H:-281/N:-2/O:-88/P:-4|CI:9)
ATP + L-1-PHOSPHATIDYL-GLYCEROL <=> ADP + H+ + L-1-PHOSPHATIDYL-GLYCEROL-P
  RXN0-5223.c, rxn26145; MetaCyc RXN0-5223
3 H+ + Nitrate + 2 e- <=> H2O + Nitrite
  RXN0-6370.c, rxn26151; MetaCyc RXN0-5242, RXN0-6370; not balanced as written (MI:R:-2|CI:-2)
H2O + chitobiose-6-phosphate <=> N-Acetyl-D-glucosamine 6-phosphate + N-Acetyl-beta-D-glucosamine
  RXN0-5243.c, rxn26152; dG'0 -2.9 +/- 0.6 kcal/mol (eQuilibrator); MetaCyc RXN0-5243
2 H+ + 2 e- + Ubiquinones <=> Ubiquinols
  RXN0-5244.c, rxn26153; MetaCyc RXN0-5244, TRANS-RXN0-237; not balanced as written (MI:R:-2|CI:-2)
2 H+ + Fumarate + 2 e- <=> Succinate
  RXN0-5245.c, rxn26154; MetaCyc RXN0-5245; not balanced as written (MI:R:-2|CI:-2)
NAD + H+ + 2 e- <=> NADH
  RXN0-5248.c, rxn26155; MetaCyc RXN0-5248; not balanced as written (MI:R:-2|CI:-2)
CO2 + H+ + 2 e- <=> Formate
  RXN0-5253.c, rxn26156; MetaCyc RXN0-5253; not balanced as written (MI:R:-2|CI:-2)
2 H+ + 2 e- + Menaquinones <=> Menaquinols
  TRANS-RXN0-234.c, rxn26157; MetaCyc RXN0-5254, TRANS-RXN0-234; not balanced as written (MI:R:-2|CI:-2)
2 H+ + Glycerone-phosphate + 2 e- <=> Glycerol-3-phosphate
  RXN0-5257.c, rxn26179; MetaCyc RXN0-5257; not balanced as written (MI:R:-2|CI:-2)
2 H+ + 2 e- + ETR-Quinones <=> ETR-Quinols
  RXN0-5259.c, rxn26195; MetaCyc RXN-17661, RXN0-5259; not balanced as written (MI:R:-2|CI:-2)
Pyruvate + 2 H+ + 2 e- <=> D-Lactate
  RXN0-5261.c, rxn26266; MetaCyc RXN0-5261; not balanced as written (MI:R:-2|CI:-2)
2 H+ + DMSO + 2 e- <=> H2O + Methyl sulfide
  RXN0-5262.c, rxn26267; MetaCyc RXN0-5262; not balanced as written (MI:R:-2|CI:-2)
3 H+ + (CH3)3NO + 2 e- <=> H2O + (CH3)3N
  RXN0-5263.c, rxn26268; MetaCyc RXN0-5263; not balanced as written (MI:R:-2|CI:-2)
O2 + 4 H+ + 4 e- <=> 2 H2O
  RXN0-5265.c, rxn26290; MetaCyc RXN-18749, RXN0-5265; Rhea 54988, 54989, 54990, 54991; not balanced as written (MI:R:-4|CI:-4)
Pyruvate + 2 H+ + 2 e- <=> L-Lactate
  RXN0-5269.c, rxn26299; MetaCyc RXN0-5269; not balanced as written (MI:R:-2|CI:-2)
colanic acid + lipid A-core <=> MLPS
  RXN0-5294.c, rxn26303; MetaCyc RXN0-5294; not balanced as written (CPDFORMERROR)
colanic acid + lipid A-core <=> MLPS
  RXN0-5294.p, rxn26304; MetaCyc RXN0-5294; not balanced as written (CPDFORMERROR); obsolete duplicate of rxn26303
beta-D-Ribofuranose <=> RIBOSE
  RXN0-5305.c, rxn26306; dG'0 0.4 +/- 0.2 kcal/mol (eQuilibrator); MetaCyc RXN0-5305
2 H+ + 2 e- + Ubiquinone-8 <=> Ubiquinol-8
  RXN0-5309.c, rxn26308; MetaCyc RXN0-5309; not balanced as written (MI:R:-2|CI:-2)
di-trans,poly-cis-Undecaprenyl phosphate + lipid A-core 1-diphosphate => Bactoprenyl diphosphate + lipid A-core
  RXN0-5383.c, rxn26315; MetaCyc RXN0-5383; not balanced as written (MI:C:-8/H:-13/N:-1/O:-5)
2-trans,5-cis-tetradecadienoyl-CoA <=> 3,5-tetradecadienoyl-CoA
  RXN0-5391.c, rxn26330; dG'0 0.0 +/- 0.0 kcal/mol (eQuilibrator); MetaCyc RXN0-5391; Rhea 47464, 47465, 47466, 47467
H2O + 2-trans,5-cis-tetradecadienoyl-CoA <=> 3-hydroxy-5-cis-tetradecenoyl-CoA
  RXN0-5393.c, rxn26331; dG'0 -0.6 +/- 0.4 kcal/mol (eQuilibrator); MetaCyc RXN0-5393; Rhea 47452, 47453, 47454, 47455
peptidoglycan tetrapeptide, glycan chain 1 + peptidoglycan tetrapeptide, glycan chain 2 <=> D-Alanine + peptidoglycan DAP-DAP crosslink
  peptidoglycan L,D-transpeptidase, rxn26333; MetaCyc RXN0-5402; not balanced as written (MI:C:38/H:56/N:4/O:24/R:2|CI:-2)
UDP-N-acetylglucosamine <=> UDP + CPD0-1192
  RXN0-5413.c, rxn26339; MetaCyc RXN0-5413; not balanced as written (MI:C:24/H:38/N:3/O:16/R:2|CI:-1)
UDP-N-acetylglucosamine <=> UDP + CPD0-1192
  RXN0-5413.p, rxn26340; MetaCyc RXN0-5413; not balanced as written (MI:C:24/H:38/N:3/O:16/R:2|CI:-1); obsolete duplicate of rxn26339
H2O + CPD0-1192 <=> Acetate + partially N-deacetylated poly-beta-1,6-N-acetyl-D-glucosamine
  RXN0-5414.c, rxn26341; MetaCyc RXN0-5414
H2O + CPD0-1192 <=> Acetate + partially N-deacetylated poly-beta-1,6-N-acetyl-D-glucosamine
  RXN0-5414.p, rxn26342; MetaCyc RXN0-5414; obsolete duplicate of rxn26341
S-Adenosyl-L-methionine + Nonmethylated-Ribosomal-Protein-L11s <=> S-Adenosyl-homocysteine + Methylated-Ribosomal-Protein-L11s
  RXN0-5419.c, rxn26344; MetaCyc RXN0-5419; not balanced as written (CPDFORMERROR)
Pre-crRNAs <=> crRNAs
  RXN0-5435.c, rxn26346; MetaCyc RXN0-5435; not balanced as written (CPDFORMERROR)
4-hydroxy-2,3-pentanedione-5-phosphate <=> 2-Phosphoglycolate + an unknown C3 fragment
  RXN0-5460.c, rxn26349; MetaCyc RXN0-5460; not balanced as written (CPDFORMERROR)
2 H2O + O2 + Urate => CO2 + H2O2 + (S)(+)-Allantoin
  RXN0-5473.c, rxn26352; MetaCyc RXN0-5473
ADP + Phosphate + Malonyl-CoA <=> ATP + 2 H+ + H2CO3 + Pimeloyl-CoA
  RXN0-5479.c, rxn26353; MetaCyc RXN0-5479; not balanced as written (MI:C:5/H:10/O:2|CI:2)
2 GSH + 2-hydroxyethyldisulfide <=> Oxidized glutathione + 2 Thioglycol
  RXN0-6256.c, rxn26362; dG'0 -0.7 +/- 0.6 kcal/mol (eQuilibrator); MetaCyc RXN0-6256
S-Adenosyl-L-methionine + General-Protein-Substrates <=> S-Adenosyl-homocysteine + Protein-methylthio-L-aspartates
  RXN0-6366.c, rxn26378; MetaCyc RXN0-6366; not balanced as written (CPDFORMERROR)
3 H2O + dihydromonapterin-triphosphate => 3 Phosphate + 2 H+ + 7,8-dihydromonapterin
  RXN0-6368.c, rxn26380; MetaCyc RXN0-6368; Rhea 34843, 34844, 34845, 34846
2 H+ + Gluconolactone + 2 e- <=> beta-D-Glucose
  RXN0-6372.c, rxn26392; MetaCyc RXN0-6372; not balanced as written (MI:R:-2|CI:-2)
CO2 + Acetate + 2 H+ + 2 e- <=> H2O + Pyruvate
  RXN0-6375.c, rxn26393; MetaCyc RXN0-6375; not balanced as written (MI:R:-2|CI:-2)
(Z)-3-Peroxyaminoacrylate + Donor-H2 <=> H2O + H+ + Aminoacrylate + Acceptor
  RXN0-6461.c, rxn26398; MetaCyc RXN0-6461; not balanced as written (CPDFORMERROR)
2 H+ + Orotate + 2 e- <=> S-Dihydroorotate
  RXN0-6490.c, rxn26411; MetaCyc RXN0-6490; not balanced as written (MI:R:-2|CI:-2)
GSH + bromoacetate <=> H+ + HBr + 2-S-Glutathionyl acetate
  RXN0-6549.c, rxn26429; MetaCyc RXN0-6549
ATP + 5-Phosphopolynucleotides <=> PPi + 5-Prime-Adenylylated-Polynucleotide
  RXN0-6556.c, rxn26433; MetaCyc RXN0-6556; not balanced as written (CPDFORMERROR)
H2O + 3-Phosphonooxypyruvate => Phosphate + Hydroxypyruvate
  RXN0-6562.c, rxn26434; dG'0 -4.1 +/- 0.2 kcal/mol (eQuilibrator); MetaCyc RXN0-6562; Rhea 35543, 35544, 35545, 35546
GTP + 5Prime-OH-Terminated-RNAs + Cyclic-Phosphate-Terminated-RNAs <=> PPi + GMP + Ligated-RNAs
  RXN0-6566.c, rxn26437; MetaCyc RXN0-6566; not balanced as written (CPDFORMERROR)
NADPH + H+ + Curcumin => NADP + dihydrocurcumin
  NADPH-dependent curcumin reductase, rxn26440; dG'0 -15.5 +/- 0.4 kcal/mol (eQuilibrator); MetaCyc RXN0-6676; Rhea 34819, 34820, 34821, 34822
NADPH + H+ + dihydrocurcumin => NADP + tetrahydrocurcumin
  NADPH-dependent dihydrocurcumin reductase, rxn26441; dG'0 -15.5 +/- 0.4 kcal/mol (eQuilibrator); MetaCyc RXN0-6677; Rhea 34811, 34812, 34813, 34814
NH3 + 2 H+ + 2 e- + 2-Oxo-carboxylates <=> H2O + D-Amino-Acids
  RXN0-6678.c, rxn26442; MetaCyc RXN0-6678; not balanced as written (MI:R:-2|CI:-2)
NH3 + Pyruvate + 2 H+ + 2 e- <=> H2O + D-Alanine
  RXN0-6684.c, rxn26443; MetaCyc RXN0-6684; not balanced as written (MI:R:-2|CI:-2)
H2O + 2 H+ + 2-oxoadenine => NH3 + XAN
  RXN0-6708.c, rxn26446; MetaCyc RXN0-6708; Rhea 47720, 47721, 47722, 47723
3,4,4-trihydroxy-2-pentanone-5-phosphate => H2O + 4-hydroxy-2,3-pentanedione-5-phosphate
  RXN0-6720.c, rxn26448; MetaCyc RXN0-6720
NADH + Quinones <=> NAD + Semiquinones
  RXN0-6722.c, rxn26449; MetaCyc RXN0-6722; not balanced as written (CI:1)
S-Adenosyl-L-methionine + H+ + PRPn <=> L-Methionine + Methane + 5'-Deoxyadenosine + 5-phospho-alpha-D-ribosyl 1,2-cyclic phosphate
  RXN0-6734.c, rxn26459; MetaCyc RXN0-6734; not balanced as written (CI:-2)
2 H2O + (2,3-dihydroxybenzoylserine)3 => 2 H+ + 3 2,3-Dihydroxy-N-benzoyl-L-serine
  RXN0-6944.c, rxn26462; MetaCyc RXN0-6944
H+ + Mercaptopyruvate <=> Pyruvate + H2S
  RXN0-6945.c, rxn26463; MetaCyc RXN0-6945; not balanced as written (CI:-2)
Acetyl-CoA + L-Methionine <=> CoA + H+ + N-Acetylmethionine
  RXN0-6948.c, rxn26464; dG'0 -6.4 +/- 0.5 kcal/mol (eQuilibrator); MetaCyc RXN0-6948; Rhea 44144, 44145, 44146, 44147
CTP + 2 H+ + Reduced-flavodoxins <=> H2O + dCTP + Oxidized-flavodoxins
  RXN0-723.c, rxn26471; MetaCyc RIBONUCLEOSIDE-TRIP-REDUCT-RXN, RXN0-723; not balanced as written (CI:-2)
UTP + 2 H+ + Reduced-flavodoxins <=> H2O + dUTP + Oxidized-flavodoxins
  RXN0-724.c, rxn26472; MetaCyc RIBONUCLEOSIDE-TRIP-REDUCT-RXN, RXN0-724; not balanced as written (CI:-2)
ATP + 2 H+ + Reduced-flavodoxins <=> H2O + dATP + Oxidized-flavodoxins
  RXN0-745.c, rxn26473; MetaCyc RIBONUCLEOSIDE-TRIP-REDUCT-RXN, RXN0-745; not balanced as written (CI:-2)
GTP + 2 H+ + Reduced-flavodoxins <=> H2O + dGTP + Oxidized-flavodoxins
  RXN0-746.c, rxn26474; MetaCyc RIBONUCLEOSIDE-TRIP-REDUCT-RXN, RXN0-746; not balanced as written (CI:-2)
H2O + L-Ala-gamma-D-Glu-Dap <=> meso-2,6-Diaminopimelate + L-alanine-D-glutamate
  RXN0-961.c, rxn26484; dG'0 -1.4 +/- 0.6 kcal/mol (eQuilibrator); MetaCyc RXN0-961
(S)-DNPA + Donor-H2 <=> 5-Deoxodihydrokalafungin + Acceptor
  RXN1A0-6316.c, rxn26495; MetaCyc RXN1A0-6316; not balanced as written (CPDFORMERROR)
2 Dihydrokalafungin => 2 H+ + actinorhodin intermediate
  RXN1A0-6321.c, rxn26496; MetaCyc RXN1A0-6321; not balanced as written (CI:2)
NADH + O2 + FMN + actinorhodin intermediate => NAD + FMNH2 + Actinorhodin
  RXN1A0-6322.c, rxn26497; MetaCyc RXN1A0-6322
L-Cysteine + Indole-3-carbaldehyde <=> indole-S-cysteine-adduct
  RXN1F-13.c, rxn26500; MetaCyc RXN1F-13
indole-S-cysteine-adduct => H2O + H+ + indole carboxyl tetrahydro-thiazole
  RXN1F-14.c, rxn26501; MetaCyc RXN1F-14
O2 + 2 H+ + Gibberellin A12 => H2O + Gibberellin A53
  RXN1F-143.c, rxn26502; MetaCyc RXN1F-143; not balanced as written (CI:-2)
indole carboxyl tetrahydro-thiazole <=> 2 H+ + 2-(indole-3-yl)-4,5-dihydro-1,3-thiazole-4-carboxylic acid
  RXN1F-15.c, rxn26504; MetaCyc RXN1F-15; not balanced as written (CI:2)
NADP + 2-(indole-3-yl)-4,5-dihydro-1,3-thiazole-4-carboxylic acid <=> NADPH + H+ + indole carboxyl thiazole
  RXN1F-16.c, rxn26508; MetaCyc RXN1F-16
H+ + indole carboxyl thiazole => CO2 + 3-thiazol-2'-yl-indole
  RXN1F-17.c, rxn26514; MetaCyc RXN1F-17
kaempferol-3-O-glucopyranoside-7-O-rhamnopyranoside + UDP-GLUCOSE <=> UDP + H+ + kaempferol-3-O-[glucopyranosyl(1-6)glucopyranoside]-7-O-rhamnopyranoside
  RXN1F-444.c, rxn26522; dG'0 -3.6 +/- 0.5 kcal/mol (eQuilibrator); MetaCyc RXN1F-444
UDP-glucose + kaempferol-3-O-glucopyranoside-7-O-rhamnopyranoside <=> UDP + H+ + kaempferol-3-O-[glucopyranosyl(1-6)glucopyranoside]-7-O-rhamnopyranoside
  RXN1F-444.c.metaexp.CPD-12575, rxn26523; dG'0 -3.0 +/- 0.6 kcal/mol (eQuilibrator); MetaCyc RXN1F-444
dTDP-rhamnose + kaempferol-3-O-rhamnopyranoside <=> dTDP + kaempferol-3-O-rhamnopyranoside-7-O-rhamnopyranoside
  RXN1F-475.c, rxn26527; MetaCyc RXN1F-475
Mycothiol + mBBr <=> H+ + HBr + MSmB
  RXN1G-0.c, rxn26531; MetaCyc RXN1G-0
a cis,cis-delta19,31-3-hydroxyC50:2-[acp] <=> H2O + a trans-delta2-cis,cis-delta19,31-C50:3-[acp]
  3-cis,cis-delta19,31-3-hydroxyC50:2-[acyl-carrier protein] dehydratase, rxn26533; MetaCyc RXN1G-1004
a cis,cis-delta13,31-3-hydroxyC50:2-[acp] <=> H2O + a trans-delta2-cis,cis-delta13,31-C50:3-[acp]
  cis,cis-delta13,31-3-hydroxyC50:2-[acyl-carrier protein] dehydratase, rxn26538; MetaCyc RXN1G-1081
a cis-delta19-3-hydroxyC38:1-[acp] <=> H2O + a trans-delta2-cis-delta19-C38:2-[acp]
  cis-delta19-3-hydroxyC38:1-[acyl-carrier protein] dehydratase, rxn26539; MetaCyc RXN1G-1084
a cis,cis-delta11,23-3-hydroxyC42:2-[acp] <=> H2O + a trans-delta2-cis,cis-delta11,23-C42:3-[acp]
  cis,cis-delta11,23-3-hydroxyC42:2-[acyl-carrier protein] dehydratase, rxn26553; MetaCyc RXN1G-127
a cis,cis-delta15,33-3-hydroxyC52:2-[acp] <=> H2O + a trans-delta2-cis,cis-delta15,33-C52:3-[acp]
  cis,cis-delta15,33-3-hydroxyC52:2-[acyl-carrier protein] dehydratase, rxn26554; MetaCyc RXN1G-1278
H2O + S-Formylmycothiol => Formate + H+ + Mycothiol
  RXN1G-129.c, rxn26555; dG'0 -9.9 +/- 0.6 kcal/mol (eQuilibrator); MetaCyc RXN1G-129
a cis-delta11-3-hydroxyC30:1-[acp] <=> H2O + a trans-delta2-cis-delta11-C30:2-[acp]
  cis-delta11-3-hydroxyC30:1-[acyl-carrier protein] dehydratase, rxn26583; MetaCyc RXN1G-188
a cis,cis-delta5,23-3-hydroxyC42:2-[acp] <=> H2O + a trans-delta2-cis,cis-delta5,23-C42:3-[acp]
  cis,cis-delta5,23-3-hydroxyC42:2-[acyl-carrier protein] dehydratase, rxn26590; MetaCyc RXN1G-214
a cis,cis-delta17,35-3-hydroxyC54:2-[acp] <=> H2O + a trans-delta2-cis,cis-delta17,35-C54:3-[acp]
  cis,cis-delta17,35-3-hydroxyC54:2-[acyl-carrier protein] dehydratase, rxn26592; MetaCyc RXN1G-220
a cis-delta9-3-hydroxyC28:1-[acp] <=> H2O + a trans-delta2-cis-delta9-C28:2-[acp]
  cis-delta9-3-hydroxyC28:1-[acyl-carrier protein] dehydratase, rxn26602; MetaCyc RXN1G-266
a cis-delta5-3-hydroxyC24:1-[acp] <=> H2O + a trans-delta2-cis-delta5-C24:2-[acp]
  cis-delta5-3-hydroxyC24:1-[acyl-carrier protein] dehydratase, rxn26603; MetaCyc RXN1G-27
a cis-delta13-3-hydroxyC32:1-[acp] <=> H2O + a trans-delta2-cis-delta13-C32:2-[acp]
  cis-delta13-3-hydroxyC32:1-[acyl-carrier protein] dehydratase, rxn26605; MetaCyc RXN1G-279
C78-alpha-mycolate-pks13 + D-mannopyranosyl-1-phosphoheptaprenol <=> 6-O-mycolyl-beta-D-mannopyranosyl-1-phosphoheptaprenol + Polyketide-ACP-Proteins
  C78-alpha-mycolate-O-mycolyltransferase, rxn26608; MetaCyc RXN1G-288; not balanced as written (MI:C:14/H:25/N:3/O:8/P:1/R:1/S:1)
C85-cis-methoxy-mycolate-pks13 + D-mannopyranosyl-1-phosphoheptaprenol <=> 6-O-cis-methoxy-mycolyl-beta-D-mannopyranosyl-1-phosphoheptaprenol + Polyketide-ACP-Proteins
  C85-cis-mycolate O-mycolyltransferase, rxn26609; MetaCyc RXN1G-289; not balanced as written (MI:C:14/H:25/N:3/O:8/P:1/R:1/S:1)
C86-trans-methoxy-mycolate-pks13 + D-mannopyranosyl-1-phosphoheptaprenol <=> 6-O-trans-methoxy-mycolyl-beta-D-mannopyranosyl-1-phosphoheptaprenol + Polyketide-ACP-Proteins
  C87-trans-mycolate O-mycolyltransferase, rxn26610; MetaCyc RXN1G-290; not balanced as written (MI:C:14/H:25/N:3/O:8/P:1/R:1/S:1)
C86-cis-keto-mycolate-pks13 + D-mannopyranosyl-1-phosphoheptaprenol <=> 6-O-cis-keto-mycolyl-beta-D-mannopyranosyl-1-phosphoheptaprenol + Polyketide-ACP-Proteins
  C86-cis-keto-mycolate O-mycolyltransferase, rxn26611; MetaCyc RXN1G-291; not balanced as written (MI:C:14/H:25/N:3/O:8/P:1/R:1/S:1)
C87-trans-keto-mycolate-pks13 + D-mannopyranosyl-1-phosphoheptaprenol <=> 6-O-trans-keto-mycolyl-beta-D-mannopyranosyl-1-phosphoheptaprenol + Polyketide-ACP-Proteins
  C87-trans-keto-mycolate O-mycolyltransferase, rxn26612; MetaCyc RXN1G-292; not balanced as written (MI:C:14/H:25/N:3/O:8/P:1/R:1/S:1)
a cis,cis-delta13,25-3-hydroxyC44:2-[acp] <=> H2O + a trans-delta2-cis,cis-delta13,25-C44:3-[acp]
  3-cis,cis-delta13,25-3-hydroxyC44:2-[acyl-carrier protein] dehydratase, rxn26613; MetaCyc RXN1G-294
a trans-docos-2-enoyl-[acp] <=> a cis-docos-3-enoyl-[acp]
  trans-docos-2-enoyl-[acyl-carrier protein] reductase, rxn26618; MetaCyc RXN1G-30; also called trans-docos-2-enoyl-[acyl-carrier protein] isomerase
a cis,cis-delta7,19-3-hydroxyC38:2-[acp] <=> H2O + a trans-delta2-cis-cis-delta7-19-C38:3-[acp]
  cis,cis-delta7,19-3-hydroxyC38:2-[acyl-carrier protein] dehydratase, rxn26620; MetaCyc RXN1G-308
a cis,cis-delta9,21-3-hydroxyC40:2-[acp] <=> H2O + a trans-delta2-cis,cis-9,21-C40:3-[acp]
  cis,cis-delta9,21-3-hydroxyC40:2-[acyl-carrier protein] dehydratase, rxn26621; MetaCyc RXN1G-309
a cis-delta21-3-hydroxyC40:1-[acp] <=> H2O + a trans-delta2-cis-delta21-C40:2-[acp]
  cis-delta21-3-hydroxyC40:1-[acyl-carrier protein] dehydratase, rxn26631; MetaCyc RXN1G-355
R-3-hydroxybehenoyl-ACPs <=> H2O + a trans-docos-2-enoyl-[acp]
  3-hydroxybehenoyl-[acyl-carrier protein] dehydratase, rxn26634; MetaCyc RXN1G-363, RXN1G-479
a cis-delta15-3-hydroxyC34:1-[acp] <=> H2O + a trans-delta2-cis-delta15-C34:2-[acp]
  cis-delta15-3-hydroxyC34:1-[acyl-carrier protein] dehydratase, rxn26642; MetaCyc RXN1G-377
a cis,cis-delta7,25-3-hydroxyC44:2-[acp] <=> H2O + a trans-delta2-cis,cis-delta7,25-C44:3-[acp]
  3-cis,cis-delta7,25-3-hydroxyC44:2-[acyl-carrier protein] dehydratase, rxn26655; MetaCyc RXN1G-425
a cis,cis-delta19,37-3-hydroxy-C56:2-[acp] <=> H2O + a trans-delta2-cis,cis-delta19,37-C56:3-[acp]
  3-cis,cis-delta19,37-3-hydroxyC56:2-[acyl-carrier protein] dehydratase, rxn26657; MetaCyc RXN1G-440
a cis,cis-delta5,17-3-hydroxyC36:2[acp] <=> H2O + a trans-delta2-cis,cis-5,17-C36:3-[acp]
  cis,cis-delta5,17-3-hydroxyC36:2-[acyl-carrier protein] dehydratase, rxn26661; MetaCyc RXN1G-464
a trans-delta2-cis-delta21-C40:2-[acp] <=> a cis,cis-delta3,21-C40:2-[acp]
  trans-delta2-cis-delta21-C40:2-[acyl-carrier protein] reductase, rxn26675; MetaCyc RXN1G-53; also called trans-delta2-cis-delta21-C40:2-[acyl-carrier protein] isomerase
a cis,cis-delta15,27-3-hydroxyC46:2-[acp] <=> H2O + a trans-delta2-cis,cis-delta15,27-C46:3-[acp]
  3-cis,cis-delta15,27-3-hydroxyC46:2-[acyl-carrier protein] dehydratase, rxn26677; MetaCyc RXN1G-554
H2O2 + 2 Mycothiol => 2 H2O + Mycothione
  RXN1G-6.c, rxn26683; MetaCyc RXN1G-6
a cis,cis-delta9,27-3-hydroxyC46:2-[acp] <=> H2O + a trans-delta2-cis,cis-delta9,27-C46:3-[acp]
  3-cis,cis-delta9,27-3-hydroxyC46:2-[acyl-carrier protein] dehydratase, rxn26688; MetaCyc RXN1G-645
a cis,cis-delta21,39-3-hydroxyC58:2-[acp] <=> H2O + a trans-delta2-cis,cis-delta21,39-C58:3-[acp]
  3-cis-delta21,39-3-hydroxyC58:2-[acyl-carrier protein] dehydratase, rxn26689; MetaCyc RXN1G-648
a trans-delta2-cis-delta15-C34:2-[acp] <=> a cis,cis-delta3,15-C34:2-[acp]
  trans-delta2-cis-delta15-C34:2-[acyl-carrier protein] reductase, rxn26691; MetaCyc RXN1G-674; also called trans-delta2-cis-delta15-C34:2-[acyl-carrier protein] isomerase
Trehalose 6-phosphate + 6-O-mycolyl-beta-D-mannopyranosyl-1-phosphoheptaprenol <=> D-mannopyranosyl-1-phosphoheptaprenol + 6-O-mycolyl-trehalose-6-phosphate
  6-O-mycolyl-trehalose O-mycolyltransferase, rxn26699; MetaCyc RXN1G-807
Trehalose 6-phosphate + 6-O-cis-methoxy-mycolyl-beta-D-mannopyranosyl-1-phosphoheptaprenol <=> D-mannopyranosyl-1-phosphoheptaprenol + 6-O-cis-methoxy-mycolyl-trehalose-6-phosphate
  6-O-cis-methoxy-mycolyl-trehalose O-mycolyltransferase, rxn26700; MetaCyc RXN1G-808
Trehalose 6-phosphate + 6-O-trans-methoxy-mycolyl-beta-D-mannopyranosyl-1-phosphoheptaprenol <=> D-mannopyranosyl-1-phosphoheptaprenol + 6-O-trans-methoxy-mycolyl-trehalose-6-phosphate
  6-O-trans-methoxy-mycolyl-trehalose O-mycolyltransferase, rxn26701; MetaCyc RXN1G-809
Trehalose 6-phosphate + 6-O-cis-keto-mycolyl-beta-D-mannopyranosyl-1-phosphoheptaprenol <=> D-mannopyranosyl-1-phosphoheptaprenol + 6-O-cis-keto-mycolyl-trehalose-6-phosphate
  6-O-cis-keto-mycolyl-trehalose O-mycolyltransferase, rxn26702; MetaCyc RXN1G-810
Trehalose 6-phosphate + 6-O-trans-keto-mycolyl-beta-D-mannopyranosyl-1-phosphoheptaprenol <=> D-mannopyranosyl-1-phosphoheptaprenol + 6-O-trans-keto-mycolyl-trehalose-6-phosphate
  6-O-trans-keto-mycolyl-trehalose O-mycolyltransferase, rxn26703; MetaCyc RXN1G-811
a cis,cis-delta11,29-3-hydroxyC48:2-[acp] <=> H2O + a trans-delta2-cis,cis-delta11,29-C48:3-[acp]
  cis,cis-delta11,29-3-hydroxyC48:2-[acyl-carrier protein] dehydratase, rxn26713; MetaCyc RXN1G-884
a cis-delta17-3-hydroxyC36:1-[acp] <=> H2O + a trans-delta2-cis-delta17-C36:2-[acp]
  cis-delta17-3-hydroxyC36:1-[acyl-carrier protein] dehydratase, rxn26720; MetaCyc RXN1G-912
CPD3DJ-82 <=> 2 H+ + Ceramides
  RXN3DJ-11100.c, rxn26726; MetaCyc RXN3DJ-11100; not balanced as written (MI:C:-15/H:-29/R:1|CI:2)
Sphinganine + Fatty-Acyl-CoA <=> CoA + H+ + CPD3DJ-82
  RXN3DJ-118.c, rxn26727; MetaCyc RXN3DJ-118
Ubiquinol-6 + Acceptor <=> Ubiquinone-6 + Donor-H2
  RXN3O-117.c, rxn26733; MetaCyc RXN3O-117; not balanced as written (CPDFORMERROR)
Phytosphingosine + Aldehydes <=> 3 H+ + Phytoceramides
  ceramide synthase, rxn26739; MetaCyc RXN3O-328; not balanced as written (MI:H:-1/R:1|CI:2)
Phytoceramides <=> Alpha-hydroxyphytoceramides
  RXN3O-4042.c, rxn26740; MetaCyc RXN3O-4042; not balanced as written (MI:C:1/H:2/O:1)
2 Acetaldehyde <=> ACTN
  RXN3O-470.c, rxn26744; dG'0 -2.3 +/- 0.7 kcal/mol (eQuilibrator); MetaCyc RXN3O-470; BiGG ACALDCD; Rhea 54364, 54365, 54366, 54367; also called Acetaldehyde condensation; obsolete duplicate of rxn13211, rxn26745, rxn31809, rxn31811
2 Acetaldehyde <=> ACTN
  RXN3O-470.n, rxn26745; dG'0 -2.3 +/- 0.7 kcal/mol (eQuilibrator); MetaCyc RXN3O-470; BiGG ACALDCD; Rhea 54364, 54365, 54366, 54367; also called Acetaldehyde condensation; obsolete duplicate of rxn13211, rxn26744, rxn31809, rxn31811
H2O + phytosphingosine-1-P => Phosphate + Phytosphingosine
  phytospingosine-1-P phosphatase, rxn26746; dG'0 -4.4 +/- 0.3 kcal/mol (eQuilibrator); MetaCyc RXN3O-504; Rhea 33067, 33068, 33069, 33070; also called PHS-1-P phosphatase; sphingoid base phosphate phosphatase
TETRA-H-BIOPTERIN + UDP-GLUCOSE <=> UDP + H+ + tetrahydrobiopterin-glucoside
  RXN490-3608.c, rxn26752; dG'0 -1.3 +/- 0.6 kcal/mol (eQuilibrator); MetaCyc RXN490-3608
L-Gulose => 2 H+ + L-Gulonolactone
  RXN4FS-10.c, rxn26757; dG'0 -14.1 +/- 0.6 kcal/mol (eQuilibrator); MetaCyc RXN4FS-10; not balanced as written (CI:2)
L-Gulonolactone => L-Ascorbate + 3 H+
  RXN4FS-11.c, rxn26758; MetaCyc RXN4FS-11; not balanced as written (CI:2)
D-Mannose1-phosphate + GDP-L-galactose <=> GDP-mannose + alpha-L-galactose-1-phosphate
  RXN4FS-12.c, rxn26759; MetaCyc RXN4FS-12
GDP-glucose <=> GDP-mannose
  RXN4FS-14.c, rxn26761; dG'0 -0.4 +/- 0.0 kcal/mol (openTECR); MetaCyc RXN4FS-14; also called GDP-alpha-D-glucose 2-epimerase
Phosphate + GDP-L-gulose <=> GDP + H+ + L-Gulose 1-phosphate
  RXN4FS-8.c, rxn26774; dG'0 0.0 +/- 0.7 kcal/mol (eQuilibrator); MetaCyc RXN4FS-8
H2O + L-Gulose 1-phosphate => Phosphate + L-Gulose
  RXN4FS-9.c, rxn26775; dG'0 -5.2 +/- 0.4 kcal/mol (eQuilibrator); MetaCyc RXN4FS-9
Formaldehyde + 2 H+ + Nornicotine => H2O + Nicotine
  RXN66-101.c, rxn26778; MetaCyc RXN66-101; not balanced as written (CI:2)
H2O + Nornicotine => 5 H+ + demethylcotinine
  RXN66-103.c, rxn26779; MetaCyc RXN66-103; not balanced as written (CI:4)
demethylcotinine => 4-(3-pyridyl)-4-oxobutyramide
  RXN66-104.c, rxn26780; MetaCyc RXN66-104; not balanced as written (MI:O:1)
4-(3-pyridyl)-4-oxobutyramide => 3-Succinoylpyridine
  RXN66-105.c, rxn26781; dG'0 -60.2 +/- 1.6 kcal/mol (dGPredictor); MetaCyc RXN66-105; not balanced as written (MI:H:-2/N:-1/O:1|CI:-1)
gamma-Hydroxy-3-pyridinebutanoate => 2 H+ + 3-Succinoylpyridine
  RXN66-141.c, rxn26790; dG'0 -7.1 +/- 0.5 kcal/mol (eQuilibrator); MetaCyc RXN66-141; not balanced as written (CI:-2)
gamma-Hydroxy-3-pyridinebutanoate <=> H2O + 4-(3-pyridyl)-3-butenoate
  RXN66-142.c, rxn26791; dG'0 0.6 +/- 0.4 kcal/mol (eQuilibrator); MetaCyc RXN66-142
2 H+ + 4-(3-pyridyl)-3-butenoate <=> 4-(3-pyridyl)-butanoate
  RXN66-144.c, rxn26792; dG'0 -2.0 +/- 0.5 kcal/mol (eQuilibrator); MetaCyc RXN66-144; not balanced as written (CI:-2)
4-(3-pyridyl)-butanoate => 2-(3-pyridyl)acetic acid
  RXN66-145.c, rxn26793; MetaCyc RXN66-145; not balanced as written (MI:C:-2/H:-4)
1-butanone, 4-(methylamino)-1-(3-pyridinyl)- => 2'-hydroxynicotine
  RXN66-147.c, rxn26796; MetaCyc RXN66-147
5'-hydroxycotinine => 4-(3-pyridyl)-4-oxo-N-methylbutyramide
  RXN66-164.c, rxn26820; MetaCyc RXN66-164
4-(3-pyridyl)-4-oxo-N-methylbutyramide => 3-Succinoylpyridine
  RXN66-165.c, rxn26821; MetaCyc RXN66-165; not balanced as written (MI:C:-1/H:-4/N:-1/O:1|CI:-1)
cotinine => (5s)-1-methyl-5-(1-oxido-3-pyridinyl)-2-pyrrolidinone
  RXN66-166.c, rxn26822; MetaCyc RXN66-166; not balanced as written (MI:O:1)
cotinine <=> N-methylcotininium ion
  RXN66-167.c, rxn26823; MetaCyc RXN66-167; not balanced as written (MI:C:1/H:3|CI:1)
R,R-threo-hydrobupropion => 2 H+ + Bupropion
  RXN66-182.c, rxn26842; dG'0 -7.2 +/- 0.5 kcal/mol (eQuilibrator); MetaCyc RXN66-182; not balanced as written (CI:-2)
R,S-hydrobupropion => 2 H+ + Bupropion
  RXN66-183.c, rxn26843; dG'0 -7.2 +/- 0.5 kcal/mol (eQuilibrator); MetaCyc RXN66-183; not balanced as written (CI:-2)
Bupropion => 3-chlorobenzoate
  RXN66-184.c, rxn26844; MetaCyc RXN66-184; not balanced as written (MI:C:-6/H:-15/N:-1/O:1|CI:-2)
H2O + m-chlorohippurate => Glycine + 3-chlorobenzoate
  RXN66-185.c, rxn26845; MetaCyc RXN66-185
NADPH + O2 + H+ + Ethanol => 2 H2O + NADP + Acetaldehyde
  RXN66-2.c, rxn26848; MetaCyc RXN66-2
NADPH + O2 + H+ + Ethanol => 2 H2O + NADP + Acetaldehyde
  RXN66-2.r, rxn26849; MetaCyc RXN66-2; obsolete duplicate of rxn26848
H2O + inactive simvastatin => H+ + active simvastatin
  Simvastatin hydrolysis, rxn26968; dG'0 -7.7 +/- 0.8 kcal/mol (eQuilibrator); MetaCyc RXN66-332
2 ATP + ERK <=> 2 ADP + Phospho-ERK
  RXN66-54.c, rxn26991; MetaCyc RXN66-54; not balanced as written (CPDFORMERROR)
2 ATP + MAP-kinase-MEK <=> 2 ADP + Phospho-MEK
  RXN66-55.c, rxn26992; MetaCyc RXN66-55; not balanced as written (CPDFORMERROR)
UDP-N-acetylglucosamine + L-Malate <=> UDP + H+ + GlcNAc-Mal
  RXN8J2-1.c, rxn27003; MetaCyc RXN8J2-1; Rhea 33383, 33384, 33385, 33386
H2O + GlcNAc-Mal <=> Acetate + GlcN-Mal
  RXN8J2-2.c, rxn27004; dG'0 -2.9 +/- 0.6 kcal/mol (eQuilibrator); MetaCyc RXN8J2-2; Rhea 33411, 33412, 33413, 33414
L-Cysteine + GlcN-Mal => H2O + BSH
  RXN8J2-3.c, rxn27005; MetaCyc RXN8J2-3; Rhea 33427, 33428, 33429, 33430
NAD + Glycine + L-Cysteine => 3 H2O + L-Alanine + Nicotinamide + 2-carboxylate-4-methyl-5-beta-(ethyl adenosine 5-diphosphate) thiazole
  RXNQT-4300.c, rxn27029; MetaCyc RXNQT-4300; not balanced as written (CK|CI:-2)
H2O + 2-carboxylate-4-methyl-5-beta-(ethyl adenosine 5-diphosphate) thiazole => CO2 + AMP + H+ + 4-Methyl-5--2-phosphoethyl-thiazole
  RXNQT-4301.c, rxn27030; MetaCyc RXNQT-4301
NADPH + O2 + H+ + L-Cysteine + 5-Methylthiopentanaldoxime => 2 H2O + NADP + S-5-methylthiopentylhydroximoyl-L-cysteine
  RXNQT-4314.c, rxn27036; MetaCyc RXNQT-4314
NADPH + O2 + H+ + L-Cysteine + 6-Methylthiohexanaldoxime => 2 H2O + NADP + S-6-methylthiohexylhydroximoyl-L-cysteine
  RXNQT-4315.c, rxn27037; MetaCyc RXNQT-4315
NADPH + O2 + H+ + L-Cysteine + 7-Methylthioheptanaldoxime => 2 H2O + NADP + S-7-methylthioheptylhydroximoyl-L-cysteine
  RXNQT-4316.c, rxn27038; MetaCyc RXNQT-4316
NADPH + O2 + H+ + L-Cysteine + 8-Methylthiooctanaldoxime => 2 H2O + NADP + S-8-methylthiooctylhydroximoyl-L-cysteine
  RXNQT-4317.c, rxn27039; MetaCyc RXNQT-4317
NADPH + O2 + H+ + L-Cysteine + 9-Methylthiononanaldoxime => 2 H2O + NADP + S-9-methylthiononylhydroximoyl-L-cysteine
  RXNQT-4318.c, rxn27040; MetaCyc RXNQT-4318
O2 + 2 H+ + Glucoerucin => H2O + Glucoraphanin
  RXNQT-4334.c, rxn27060; MetaCyc RXNQT-4334; not balanced as written (CI:-2)
Glucoberteroin <=> Glucoalyssin
  RXNQT-4335.c, rxn27061; MetaCyc RXNQT-4335; not balanced as written (MI:O:1)
Glucolesquerellin <=> 6-methylsulfinylhexyl glucosinolate
  RXNQT-4336.c, rxn27062; MetaCyc RXNQT-4336; not balanced as written (MI:O:1)
7-Methylthioheptyl glucosinolate <=> 7-methylsulfinylheptyl glucosinolate
  RXNQT-4337.c, rxn27063; MetaCyc RXNQT-4337; not balanced as written (MI:O:1)
8-Methylthiooctyl glucosinolate <=> Glucohirsutin
  RXNQT-4338.c, rxn27064; MetaCyc RXNQT-4338; not balanced as written (MI:O:1)
Glucoraphanin <=> 4-hydroxybutylglucosinolate
  RXNQT-4340.c, rxn27065; MetaCyc RXNQT-4340; not balanced as written (MI:C:-1/H:-2/S:-1)
O2 + Gluconapin + Donor-H2 <=> H2O + Acceptor + 2-hydroxy-3-butenylglucosinolate
  RXNQT-4343.c, rxn27067; MetaCyc RXNQT-4343; not balanced as written (CPDFORMERROR)
Glucoalyssin <=> Glucobrassicanapin
  RXNQT-4344.c, rxn27068; MetaCyc RXNQT-4344; not balanced as written (MI:C:-1/H:-4/O:-1/S:-1)
indol-3-ylacetothiohydroxamate-O-sulfonate => Sulfate + indol-3-ylmethylisothiocyanate
  RXNQT-4350.c, rxn27074; MetaCyc RXNQT-4350